# 2 Monodehydroascorbate <=> Dehydroascorbate + Ascorbate
KEGG reaction R03186

## Equation
2 Monodehydroascorbate <=> Dehydroascorbate + Ascorbate

## Compounds
Ascorbate (C00072, C6H8O6)
Monodehydroascorbate (C01041, C6H7O6)
Dehydroascorbate (C05422, C6H6O6)

## Pathways
Ascorbate and aldarate metabolism (map00053)
Metabolic pathways (map01100)

## Enzymes
L-ascorbate peroxidase (EC 1.11.1.11)

## Comment
spontaneous
the second step of two-step reaction (R00644, R09540+R03186)

## Cross-references
RHEA: 30270
